Biosynthetic pathway leading to the production of mycobactins and carboxymycobactins
Nanoenabling
MbtI Inhibitors for Next-Generation Tuberculosis
Therapy. Giulia Cazzaniga, et al. J Med Chem. 2025 Mar 13;68(5). PMC11912484, F1

Biosynthetic pathway leading to the production of mycobactins and carboxymycobactins. The R groups are defined as follows: R1, R4 = CH3, CH2CH3, or long alkyl chain; R2, R3, R5 = H or CH3

Text mining of the figure suggests these Homo sapiens genes: L3MBTL3, PTPN5, ATP8A2, APRT, MFAP1
